A KEGG ortholog group

[Reactions catalysed]
UDP-glucose + Crocetin <=> UDP + beta-D-Glucosyl crocetin (R09757)
UDP-glucose + beta-D-Glucosyl crocetin <=> UDP + Bis(beta-D-glucosyl) crocetin (R09758)
UDP-glucose + beta-D-Gentiobiosyl crocetin <=> UDP + trans-Crocetin (beta-D-glucosyl) (beta-D-gentibiosyl) ester (R09759)

[Pathways]
Biosynthesis of various plant secondary metabolites (map00999)
Metabolic pathways (map01100)
Biosynthesis of secondary metabolites (map01110)

[Modules]
Crocin biosynthesis, crocetin => crocin (M00900)

[Functional classification]
KEGG Orthology (KO) > Brite Hierarchies > Protein families: metabolism > Glycosyltransferases
Enzymes > 2. Transferases > 2.4  Glycosyltransferases > 2.4.1  Hexosyltransferases > 2.4.1.271  this ortholog
Glycosyltransferases > Others > Hydrophobic molecule

This ortholog is crocetin glucosyltransferase.
KEGG ortholog K21371
Symbol: UGT75L6, UGTCs2
EC: 2.4.1.271

[Cross-references]
CAZy: GT1

[References]
Nagatoshi M et al. UGT75L6 and UGT94E5 mediate sequential glucosylation of crocetin to crocin in Gardenia jasminoides. FEBS Lett 586:1055-61 (2012) doi:10.1016/j.febslet.2012.03.003
Moraga AR et al. Glucosylation of the saffron apocarotenoid crocetin by a glucosyltransferase isolated from Crocus sativus stigmas. Planta 219:955-66 (2004) doi:10.1007/s00425-004-1299-1
